A compound

## Reactions
  1,2-beta-D-Glucan + D-Glucoside <=> 1,2-beta-D-Glucan + this compound (R13124, EC 2.4.1.391)

Name of this compound: beta-D-Glucosyl-(1->2)-D-glucoside
KEGG compound C22632
